multiple organisms: enzymatic reactions outside pathways, EC 1.16

Source: MetaCyc

Reactions:
- a [Co(II) dimethylamine-specific corrinoid protein] + a reduced one electron carrier + ATP + H2O => a [Co(I) dimethylamine-specific corrinoid protein] + an oxidized unknown electron carrier + ADP + phosphate + 2 H+ (EC 1.16.99.1; RXN-12916)
   enzyme: [Co(II) methylated amine-specific corrinoid protein] reductase [Methanosarcina barkeri], encoded by ramA (B8Y445)
- 4 Fe2+ + 4 H+ + oxygen => 4 Fe3+ + 2 H2O (EC 1.16.3.1; RXN0-1483)
   enzyme: ferroxidase [Escherichia coli], encoded by cueO (b0123); activated by Cu2+; located in periplasm (sensu Gram-negative Bacteria)
   enzyme: ferroxidase [Escherichia coli], encoded by bfr (b3336); inhibited by Zn2+; located in cytosol
   enzyme: ferroxidase [Homo sapiens], encoded by CP (P00450); cofactors: Cu2+
- 4 Cu+ + 4 H+ + oxygen => 4 Cu2+ + 2 H2O (EC 1.16.3.4; RXN0-2945)
   enzyme: cuprous oxidase [Escherichia coli], encoded by cueO (b0123); cofactors: Cu2+; inhibited by Ag+; located in periplasm (sensu Gram-negative Bacteria)
- 4 Fe2+ + oxygen + 6 H2O => 4 [FeO(OH)] monomer + 8 H+ (EC 1.16.3.2; RXN-15294)
   enzyme: non-heme bacterial ferritin [Escherichia coli], encoded by ftnA (b1905); inhibited by Zn2+; located in cytosol
- 2 siderophore-bound Fe(III) + NADPH => 2 siderophore-bound Fe(II) + NADP+ + H+ (EC 1.16.1.10; RXN-20767)
   enzyme: NADPH-dependent ferric-chelate reductase [Escherichia coli], encoded by nfeF (b3070); located in cytosol
- 2 siderophore-bound Fe(III) + NADH + H+ => 2 siderophore + NAD+ + 2 Fe2+ (EC 1.16.1.7; RXN-20768)
   enzyme: ferric-chelate reductase (NADH) [Oryza sativa], encoded by FRO2, FRO1 (Q6L8G3)
   enzyme: Ferric reduction oxidase 7, chloroplastic [Arabidopsis thaliana], encoded by FRO2 (At5g49740)
- 2 siderophore-bound Fe(III) + NADPH + H+ => 2 Fe2+ + 2 siderophore + NADP+ (EC 1.16.1.9; RXN0-6555)
   enzyme: ferric-chelate reductase [Escherichia coli], encoded by nfeF (b3070); located in cytosol
- 4 Mn2+ + 2 oxygen + 4 H2O => 4 MnIVO2 + 8 H+ (EC 1.16.3.3; RXN-18154)
   enzyme: Mn(II) oxidase, encoded by mofA (P71431)
   enzyme: Mn(II) oxidase [Aurantimonas manganoxydans], encoded by Q1YMR1
   enzyme: Mn(III) oxidase [Bacillus sp. PL-12], encoded by mnxG (A7KBU7)
   enzyme: Mn(III) oxidase [Pseudomonas putida], encoded by mnxG (B0KQT1)
   enzyme: Mn(III) oxidase, encoded by cotA (I3XLC2); cofactors: Cu2+
   enzyme: Mn(III) oxidase [Bacillus sp. SG-1], encoded by mnxG (Q45440)
   enzyme: manganese oxidase [Pseudomonas putida], encoded by mcoA (B0KSN7)
- a [Co(II) trimethylamine-specific corrinoid protein] + a reduced one electron carrier + ATP + H2O => a [Co(I) trimethylamine-specific corrinoid protein] + an oxidized unknown electron carrier + ADP + phosphate + 2 H+ (EC 1.16.99.1; RXN-12917)
   enzyme: [Co(II) methylated amine-specific corrinoid protein] reductase [Methanosarcina barkeri], encoded by ramA (B8Y445)
- 2 Cu2+ + NADH => 2 Cu+ + NAD+ + H+ (EC 1.16.1.-; R170-RXN)
   enzyme: NADH cupric reductase [Escherichia coli], encoded by ndh (b1109); cofactors: FAD, Cu+; located in inner membrane (sensu Gram-negative Bacteria)
- 2 iron(III)-[N-(2,3-dihydroxybenzoyl)-L-serine trimer] complex + NADPH + 11 H+ => 2 Fe2+ + 2 N-(2,3-dihydroxybenzoyl)-L-serine trimer + NADP+ (EC 1.16.1.9; RXN0-6941)
   enzyme: ferric-chelate reductase [Escherichia coli], encoded by nfeF (b3070); located in cytosol
- a [Co(II) methylamine-specific corrinoid protein] + a reduced one electron carrier + ATP + H2O => a [Co(I) methylamine-specific corrinoid protein] + an oxidized unknown electron carrier + ADP + phosphate + 2 H+ (EC 1.16.99.1; RXN-12915)
   enzyme: [Co(II) methylated amine-specific corrinoid protein] reductase [Methanosarcina barkeri], encoded by ramA (B8Y445)
- 2 iron(III)-[N-(2,3-dihydroxybenzoyl)-L-serine] complex + NADPH + 3 H+ => 2 Fe2+ + 2 N-(2,3-dihydroxybenzoyl)-L-serine + NADP+ (EC 1.16.1.9; RXN0-7313)
   enzyme: ferric-chelate reductase [Escherichia coli], encoded by nfeF (b3070); located in cytosol
